Cichoriin (cpd06101) in ModelSEED biochemistry

formula C15H16O9, charge 0, mass 340.0; SMILES O=c1ccc2cc(O)c(O[C@@H]3O[C@H](CO)[C@@H](O)[C@H](O)[C@H]3O)cc2o1; InChIKey WNBCMONIPIJTSB-TVKJYDDYSA-N

Synonyms: 7-(beta-D-Glucopyranosyloxy)-6-hydroxy-2H-1-benzopyran-2-one; Cichorioside

KEGG C09206; MetaCyc CPD-14429

Formed in:
- D-Glucose + Esculetin => H2O + Cichoriin (rxn45827)
- UDP-glucose + Esculetin => UDP + H+ + Cichoriin (rxn48229)